Lag3
Organism: Mus musculus
Protein name: Lymphocyte activation gene 3 protein

Ligands in cell-cell communication lists:
Clec4g (C-type lectin domain family 4 member G): listed by ConnectomeDB2025, LIANA mouse consensus; PMID 24769443
Fgl1 (Fibrinogen-like protein 1): listed by ConnectomeDB2025, LIANA mouse consensus; inferred from the human pair; PMID 30580966
Lgals3 (Galectin-3): listed by ConnectomeDB2025, LIANA mouse consensus; PMID 25691328
Snca (Alpha-synuclein): listed by ConnectomeDB2025, LIANA mouse consensus; PMID 27708076
H2-Aa (H-2 class II histocompatibility antigen, A-B alpha chain): listed by LIANA mouse consensus
H2-Ab1 (H-2 class II histocompatibility antigen, A beta chain): listed by LIANA mouse consensus
H2-Ea-ps: listed by LIANA mouse consensus
H2-Eb1 (H-2 class II histocompatibility antigen, E-B beta chain): listed by LIANA mouse consensus